leinamycin biosynthesis intermediate 2 (cpd48802) in ModelSEED biochemistry

formula C36H54N5O13PR2S2, charge 0; SMILES *[NH2+][C@@H](COP(=O)([O-])OCC(C)(C)[C@@H](O)C(=O)NCCC(=O)NCCSC(=O)CC(O)(CC/C(C)=C/CC(=O)/C=C/C=C\c1csc([C@H](C)[NH3+])n1)[C@@H](C)C(=O)[O-])C(*)=O

MetaCyc LNM-biosynthesis-intermediate-2

Formed in:
- H2O + Propanoyl-ACP + leinamycin biosynthesis intermediate 1 <=> H+ + ACP + leinamycin biosynthesis intermediate 2 (rxn57814)
Consumed in:
- leinamycin biosynthesis intermediate 2 <=> H2O + leinamycin biosynthesis intermediate 3 (rxn57761)